Regulated entity: RFPL4A
Type: protein
Organism: Homo sapiens
Identifier: A6NLU0
Protein name: Ret finger protein-like 4A

Curated causal relations that act on it:
1. Ub:E2 (complex: E2 conjugating enzyme, Ubiquitin) up-regulates the activity of RFPL4A by ubiquitination.
  Evidence (PMID 34199813; Homo sapiens): The ubiquitination process is mediated sequentially by three classes of enzymes consisting of a Ub-activating enzyme E1, a Ub-conjugating enzyme E2, and a Ub ligase E3. Ub is first activated by E1 in an adenosine 5′-triphosphate (ATP)-dependent manner t